Regulon: NF-YB2 regulon (part 2 of 4)
Species: Arabidopsis thaliana
Database: PlantRegMap
Regulator gene: AT5G47640, nuclear factor Y, subunit B2

- AT1G78910, Pseudouridine synthase family protein: ChIP-seq (seedling)
- LUP1 (AT1G78970), lupeol synthase 1: ChIP-seq (seedling)
- AT1G78990, HXXXD-type acyl-transferase family protein: ChIP-seq (seedling)
- AT1G79190, ARM repeat superfamily protein: ChIP-seq (seedling)
- ALIS5 (AT1G79450), ALA-interacting subunit 5: ChIP-seq (seedling)
- ELF7 (AT1G79730), hydroxyproline-rich glycoprotein family protein: ChIP-seq (seedling)
- ENODL7 (AT1G79800), early nodulin-like protein 7: ChIP-seq (seedling)
- GL2 (AT1G79840), HD-ZIP IV family of homeobox-leucine zipper protein with lipid-binding START domain-containing protein: ChIP-seq (seedling)
- AT1G79890, RAD3-like DNA-binding helicase protein: ChIP-seq (seedling)
- AT1G80060, Ubiquitin-like superfamily protein: ChIP-seq (seedling)
- SUS2 (AT1G80070), Pre-mRNA-processing-splicing factor: ChIP-seq (seedling)
- DGR1 (AT1G80240), choice-of-anchor C domain protein, putative (Protein of unknown function, DUF642): ChIP-seq (seedling)
- AT1G80550, Pentatricopeptide repeat (PPR) superfamily protein: ChIP-seq (seedling)
- SAR3 (AT1G80680), SUPPRESSOR OF AUXIN RESISTANCE 3: ChIP-seq (seedling)
- DRS1 (AT1G80710), DROUGHT SENSITIVE 1: ChIP-seq (seedling)
- AT1G80865, uncharacterized protein: ChIP-seq (seedling)
- AT1G80990, XH domain-containing protein: ChIP-seq (seedling)
- AT2G01090, Ubiquinol-cytochrome C reductase hinge protein: ChIP-seq (seedling)
- ORC4 (AT2G01120), origin recognition complex subunit 4: ChIP-seq (seedling)
- ABCG7 (AT2G01320), ABC-2 type transporter family protein: ChIP-seq (seedling)
- AT2G01460, P-loop containing nucleoside triphosphate hydrolases superfamily protein: ChIP-seq (seedling)
- AT2G01560, Plant protein 1589 of unknown function: ChIP-seq (seedling)
- PUX2 (AT2G01650), plant UBX domain-containing protein 2: ChIP-seq (seedling)
- PAP7 (AT2G01880), purple acid phosphatase 7: ChIP-seq (seedling)
- AT2G02061, Nucleotide-diphospho-sugar transferase family protein: ChIP-seq (seedling)
- LCR69 (AT2G02100), low-molecular-weight cysteine-rich 69: ChIP-seq (seedling)
- ISPD (AT2G02500), Nucleotide-diphospho-sugar transferases superfamily protein: ChIP-seq (seedling)
- CAND1 (AT2G02560), cullin-associated and neddylation dissociated: ChIP-seq (seedling)
- AT2G02660, F-box associated ubiquitination effector family protein: ChIP-seq (seedling)
- AT2G02750, Pentatricopeptide repeat (PPR) superfamily protein: ChIP-seq (seedling)
- RNS1 (AT2G02990), ribonuclease 1: ChIP-seq (seedling)
- AT2G03040, emp24/gp25L/p24 family/GOLD family protein: ChIP-seq (seedling)
- AGL30 (AT2G03060), AGAMOUS-like 30: ChIP-seq (seedling)
- AT2G03140, alpha/beta-Hydrolases superfamily protein: ChIP-seq (seedling)
- AT2G03380, Pentatricopeptide repeat (PPR) superfamily protein: ChIP-seq (seedling)
- AT2G03550, alpha/beta-Hydrolases superfamily protein: ChIP-seq (seedling)
- NMD3 (AT2G03820), nonsense-mediated mRNA decay NMD3 family protein: ChIP-seq (seedling)
- AT2G04235, uncharacterized protein: ChIP-seq (seedling)
- AT2G04390, Ribosomal S17 family protein: ChIP-seq (seedling)
- LpxB (AT2G04560), transferases, transferring glycosyl groups: ChIP-seq (seedling)
- AT2G04680, Cysteine/Histidine-rich C1 domain family protein: ChIP-seq (seedling)
- AT2G04740, ankyrin repeat family protein: ChIP-seq (seedling)
- EMB2761 (AT2G04842), threonyl-tRNA synthetase, putative / threonine-tRNA ligase: ChIP-seq (seedling)
- AT2G04845, Acyl-CoA N-acyltransferases (NAT) superfamily protein: ChIP-seq (seedling)
- AT2G04850, Auxin-responsive family protein: ChIP-seq (seedling)
- AT2G05060, Protein kinase superfamily protein: ChIP-seq (seedling)
- AT2G05120, Nucleoporin, Nup133/Nup155-like protein: ChIP-seq (seedling)
- AT2G05185, uncharacterized protein: ChIP-seq (seedling)
- AT2G05220, Ribosomal S17 family protein: ChIP-seq (seedling)
- AT2G06025, Acyl-CoA N-acyltransferases (NAT) superfamily protein: ChIP-seq (seedling)
- RPA1A (AT2G06510), replication protein A 1A: ChIP-seq (seedling)
- HEN2 (AT2G06990), RNA helicase, ATP-dependent, SK12/DOB1 protein: ChIP-seq (seedling)
- MIR396a (AT2G10606), ncRNA: ChIP-seq (seedling)
- MGDC (AT2G11810), monogalactosyldiacylglycerol synthase type C: ChIP-seq (seedling)
- CALS5 (AT2G13680), callose synthase 5: ChIP-seq (seedling)
- SERK5 (AT2G13800), somatic embryogenesis receptor-like kinase 5: ChIP-seq (seedling)
- MCM9 (AT2G14050), minichromosome maintenance 9: ChIP-seq (seedling)
- VSR3 (AT2G14740), vacuolar sorting receptor 3: ChIP-seq (seedling)
- AT2G14860, Peroxisomal membrane 22 kDa (Mpv17/PMP22) family protein: ChIP-seq (seedling)
- NRPB3 (AT2G15430), DNA-directed RNA polymerase family protein: ChIP-seq (seedling)
- UGT73B5 (AT2G15480), UDP-glucosyl transferase 73B5: ChIP-seq (seedling)
- SQN (AT2G15790), peptidyl-prolyl cis-trans isomerase / cyclophilin-40 (CYP40) / rotamase: ChIP-seq (seedling)
- AT2G15860, BAT2 domain protein: ChIP-seq (seedling)
- THY-1 (AT2G16370), thymidylate synthase 1: ChIP-seq (seedling)
- MCM4 (AT2G16440), Minichromosome maintenance (MCM2/3/5) family protein: ChIP-seq (seedling)
- ASE1 (AT2G16570), GLN phosphoribosyl pyrophosphate amidotransferase 1: ChIP-seq (seedling)
- AT2G16660, Major facilitator superfamily protein: ChIP-seq (seedling)
- MSI2 (AT2G16780), Transducin family protein / WD-40 repeat family protein: ChIP-seq (seedling)
- TRN1 (AT2G16950), tornado 1: ChIP-seq (seedling)
- AT2G17020, F-box/RNI-like superfamily protein: ChIP-seq (seedling)
- AT2G17030, F-box SKIP23-like protein (DUF295): ChIP-seq (seedling)
- AT2G17140, Pentatricopeptide repeat (PPR) superfamily protein: ChIP-seq (seedling)
- DSK2 (AT2G17200), ubiquitin family protein: ChIP-seq (seedling)
- HSK (AT2G17265), homoserine kinase: ChIP-seq (seedling)
- AT2G17540, uncharacterized protein: ChIP-seq (seedling)
- AT2G17580, Polynucleotide adenylyltransferase family protein: ChIP-seq (seedling)
- CYCB2;1 (AT2G17620), Cyclin B2;1: ChIP-seq (seedling)
- AT2G17940, WEB family protein (DUF827): ChIP-seq (seedling)
- AT2G17975, zinc finger (Ran-binding) family protein: ChIP-seq (seedling)
- TAF14 (AT2G18000), TBP-associated factor 14: ChIP-seq (seedling)
- EMB2296 (AT2G18020), Ribosomal protein L2 family: ChIP-seq (seedling)
- AT2G18190, P-loop containing nucleoside triphosphate hydrolases superfamily protein: ChIP-seq (seedling)
- AT2G18193, P-loop containing nucleoside triphosphate hydrolases superfamily protein: ChIP-seq (seedling)
- COAD (AT2G18250), 4-phosphopantetheine adenylyltransferase: ChIP-seq (seedling)
- AT2G18340, late embryogenesis abundant domain-containing protein / LEA domain-containing protein: ChIP-seq (seedling)
- AT2G18410, elongator complex protein: ChIP-seq (seedling)
- SDH1-2 (AT2G18450), succinate dehydrogenase 1-2: ChIP-seq (seedling)
- LCV3 (AT2G18460), uncharacterized protein: ChIP-seq (seedling)
- HB21 (AT2G18550), homeobox protein 21: ChIP-seq (seedling)
- AT2G18770, P-loop containing nucleoside triphosphate hydrolases superfamily protein: ChIP-seq (seedling)
- AT2G18900, Transducin/WD40 repeat-like superfamily protein: ChIP-seq (seedling)
- TXND9 (AT2G18990), thioredoxin-like/ATP-binding protein: ChIP-seq (seedling)
- AT2G19310, HSP20-like chaperones superfamily protein: ChIP-seq (seedling)
- AT2G19400, AGC (cAMP-dependent, cGMP-dependent and protein kinase C) kinase family protein: ChIP-seq (seedling)
- RECA2 (AT2G19490), recA DNA recombination family protein: ChIP-seq (seedling)
- AT2G19630, F-box and associated interaction domains-containing protein: ChIP-seq (seedling)
- AT2G19740, Ribosomal protein L31e family protein: ChIP-seq (seedling)
- AT2G19802, uncharacterized protein: ChIP-seq (seedling)
- AT2G19910, RNA-dependent RNA polymerase family protein: ChIP-seq (seedling)
- AT2G19940, Putative N-acetyl-gamma-glutamyl-phosphate reductase: ChIP-seq (seedling)
- LCV1 (AT2G20130), uncharacterized protein: ChIP-seq (seedling)
- RPT2b (AT2G20140), AAA-type ATPase family protein: ChIP-seq (seedling)
- AT2G20142, Toll-Interleukin-Resistance (TIR) domain family protein: ChIP-seq (seedling)
- AT2G20440, Ypt/Rab-GAP domain of gyp1p superfamily protein: ChIP-seq (seedling)
- AT2G20480, uncharacterized protein: ChIP-seq (seedling)
- NOP10 (AT2G20490), nucleolar RNA-binding Nop10p family protein: ChIP-seq (seedling)
- AT2G20562, taximin: ChIP-seq (seedling)
- EXPB1 (AT2G20750), expansin B1: ChIP-seq (seedling)
- LIP1 (AT2G20860), lipoic acid synthase 1: ChIP-seq (seedling)
- UFD1 (AT2G21270), ubiquitin fusion degradation 1: ChIP-seq (seedling)
- SULA (AT2G21280), NAD(P)-binding Rossmann-fold superfamily protein: ChIP-seq (seedling)
- AT2G21340, MATE efflux family protein: ChIP-seq (seedling)
- LEA (AT2G21490), dehydrin LEA: ChIP-seq (seedling)
- AT2G21510, DNAJ heat shock N-terminal domain-containing protein: ChIP-seq (seedling)
- APL4 (AT2G21590), Glucose-1-phosphate adenylyltransferase family protein: ChIP-seq (seedling)
- AT2G21930, F-box associated ubiquitination effector family protein: ChIP-seq (seedling)
- SKIP6 (AT2G21950), SKP1 interacting partner 6: ChIP-seq (seedling)
- UBA1A (AT2G22090), RNA-binding (RRM/RBD/RNP motifs) family protein: ChIP-seq (seedling)
- EME1B (AT2G22140), essential meiotic endonuclease 1B: ChIP-seq (seedling)
- TPPE (AT2G22190), Haloacid dehalogenase-like hydrolase (HAD) superfamily protein: ChIP-seq (seedling)
- AT2G22270, hematological/neurological-like protein: ChIP-seq (seedling)
- AT2G22425, Microsomal signal peptidase 12 kDa subunit (SPC12): ChIP-seq (seedling)
- AT2G22530, Alkaline-phosphatase-like family protein: ChIP-seq (seedling)
- AT2G22610, Di-glucose binding protein with Kinesin motor domain-containing protein: ChIP-seq (seedling)
- AT2G22930, UDP-Glycosyltransferase superfamily protein: ChIP-seq (seedling)
- scpl10 (AT2G23000), serine carboxypeptidase-like 10: ChIP-seq (seedling)
- CKA3 (AT2G23080), Protein kinase superfamily protein: ChIP-seq (seedling)
- AT2G23360, filament-like protein (DUF869): ChIP-seq (seedling)
- AT2G23890, HAD-superfamily hydrolase, subfamily IG, 5'-nucleotidase: ChIP-seq (seedling)
- AT2G24130, Leucine-rich receptor-like protein kinase family protein: ChIP-seq (seedling)
- AT2G24290, ubiquitin-associated protein (DUF1068): ChIP-seq (seedling)
- AT2G24440, selenium binding protein: ChIP-seq (seedling)
- RPA2 (AT2G24490), replicon protein A2: ChIP-seq (seedling)
- AT2G24600, Ankyrin repeat family protein: ChIP-seq (seedling)
- AT2G24650, B3 domain-containing protein REM13: ChIP-seq (seedling)
- AT2G24735, ncRNA: ChIP-seq (seedling)
- AT2G24960, Myb/SANT-like DNA-binding domain protein: ChIP-seq (seedling)
- AT2G25200, hypothetical protein (DUF868): ChIP-seq (seedling)
- VAMP712 (AT2G25340), vesicle-associated membrane protein 712: ChIP-seq (seedling)
- AT2G25610, ATPase, F0/V0 complex, subunit C protein: ChIP-seq (seedling)
- PYL2 (AT2G26040), PYR1-like 2: ChIP-seq (seedling)
- MIR825 (AT2G26211), ncRNA: ChIP-seq (seedling)
- KCS10 (AT2G26250), 3-ketoacyl-CoA synthase 10: ChIP-seq (seedling)
- AT2G26780, ARM repeat superfamily protein: ChIP-seq (seedling)
- CYP705A9 (AT2G27010), cytochrome P450, family 705, subfamily A, polypeptide 9: ChIP-seq (seedling)
- AT2G27060, Leucine-rich repeat protein kinase family protein: ChIP-seq (seedling)
- AT2G27360, GDSL-like Lipase/Acylhydrolase superfamily protein: ChIP-seq (seedling)
- AT2G27660, Cysteine/Histidine-rich C1 domain family protein: ChIP-seq (seedling)
- AT2G27730, copper ion binding protein: ChIP-seq (seedling)
- AT2G27750, Surfeit locus protein 6: ChIP-seq (seedling)
- CKS2 (AT2G27970), CDK-subunit 2: ChIP-seq (seedling)
- NCRK (AT2G28250), Protein kinase superfamily protein: ChIP-seq (seedling)
- RAD51B (AT2G28560), DNA repair (Rad51) family protein: ChIP-seq (seedling)
- AT2G28590, Protein kinase superfamily protein: ChIP-seq (seedling)
- AT2G28600, P-loop containing nucleoside triphosphate hydrolases superfamily protein: ChIP-seq (seedling)
- CYP707A2 (AT2G29090), cytochrome P450, family 707, subfamily A, polypeptide 2: ChIP-seq (seedling)
- HAI3 (AT2G29380), highly ABA-induced PP2C protein 3: ChIP-seq (seedling)
- PCNA2 (AT2G29570), proliferating cell nuclear antigen 2: ChIP-seq (seedling)
- UGT71C2 (AT2G29740), UDP-glucosyl transferase 71C2: ChIP-seq (seedling)
- AT2G29770, Galactose oxidase/kelch repeat superfamily protein: ChIP-seq (seedling)
- PS2 (AT2G29900), Presenilin-2: ChIP-seq (seedling)
- ABCG31 (AT2G29940), pleiotropic drug resistance 3: ChIP-seq (seedling)
- NDA2 (AT2G29990), alternative NAD(P)H dehydrogenase 2: ChIP-seq (seedling)
- KT1 (AT2G30070), potassium transporter 1: ChIP-seq (seedling)
- AT2G30120, protein FLC EXPRESSOR: ChIP-seq (seedling)
- AT2G30460, Nucleotide/sugar transporter family protein: ChIP-seq (seedling)
- SWAP70 (AT2G30880), Pleckstrin homology (PH) domain-containing protein: ChIP-seq (seedling)
- AT2G30945, ncRNA: ChIP-seq (seedling)
- CLE6 (AT2G31085), CLAVATA3/ESR-RELATED 6: ChIP-seq (seedling)
- AT2G31140, Peptidase S24/S26A/S26B/S26C family protein: ChIP-seq (seedling)
- CDT1A (AT2G31270), CDT1-like protein A: ChIP-seq (seedling)
- ATX1 (AT2G31650), homolog of anti-oxidant 1: ChIP-seq (seedling)
- ARI11 (AT2G31780), RING/U-box superfamily protein: ChIP-seq (seedling)
- AT2G32170, S-adenosyl-L-methionine-dependent methyltransferases superfamily protein: ChIP-seq (seedling)
- PTAC18 (AT2G32180), plastid transcriptionally active 18: ChIP-seq (seedling)
- AT2G32200, cysteine-rich/transmembrane domain A-like protein: ChIP-seq (seedling)
- PRORP1 (AT2G32230), proteinaceous RNase P 1: ChIP-seq (seedling)
- AT2G32520, alpha/beta-Hydrolases superfamily protein: ChIP-seq (seedling)
- EMB2795 (AT2G32590), condensin complex subunit: ChIP-seq (seedling)
- AT2G32650, RmlC-like cupins superfamily protein: ChIP-seq (seedling)
- AT2G32730, 26S proteasome regulatory complex, non-ATPase subcomplex, Rpn2/Psmd1 subunit: ChIP-seq (seedling)
- AUG2 (AT2G32980), HAUS augmin-like complex subunit: ChIP-seq (seedling)
- AT2G33200, F-box family protein: ChIP-seq (seedling)
- RD20 (AT2G33380), Caleosin-related family protein: ChIP-seq (seedling)
- AT2G33400, FK506-binding nuclear-like protein: ChIP-seq (seedling)
- AT2G33490, hydroxyproline-rich glycoprotein family protein: ChIP-seq (seedling)
- FES1 (AT2G33835), Zinc finger C-x8-C-x5-C-x3-H type family protein: ChIP-seq (seedling)
- AT2G33840, Tyrosyl-tRNA synthetase, class Ib, bacterial/mitochondrial: ChIP-seq (seedling)
- LHB1B2 (AT2G34420), photosystem II light harvesting complex protein B1B2: ChIP-seq (seedling)
- LHB1B1 (AT2G34430), light-harvesting chlorophyll-protein complex II subunit B1: ChIP-seq (seedling)
- AT2G34620, Mitochondrial transcription termination factor family protein: ChIP-seq (seedling)
- PID (AT2G34650), Protein kinase superfamily protein: ChIP-seq (seedling)
- AT2G34840, Coatomer epsilon subunit: ChIP-seq (seedling)
- CAT5 (AT2G34960), cationic amino acid transporter 5: ChIP-seq (seedling)
- AT2G34970, Trimeric LpxA-like enzyme: ChIP-seq (seedling)
- LEA18 (AT2G35300), Late embryogenesis abundant protein, group 1 protein: ChIP-seq (seedling)
- PLL1 (AT2G35350), poltergeist like 1: ChIP-seq (seedling)
- AT2G35360, ubiquitin family protein: ChIP-seq (seedling)
- AT2G35640, Homeodomain-like superfamily protein: ChIP-seq (seedling)
- AT2G35750, uncharacterized protein: ChIP-seq (seedling)
- AT2G35760, Uncharacterized protein family (UPF0497): ChIP-seq (seedling)
- AT2G36160, Ribosomal protein S11 family protein: ChIP-seq (seedling)
- AT2G36200, P-loop containing nucleoside triphosphate hydrolases superfamily protein: ChIP-seq (seedling)
- AT2G36330, Uncharacterized protein family (UPF0497): ChIP-seq (seedling)
- AT2G36550, haloacid dehalogenase-like hydrolase family protein: ChIP-seq (seedling)
- AT2G36810, ARM repeat superfamily protein: ChIP-seq (seedling)
- AT2G36885, translation initiation factor: ChIP-seq (seedling)
- RAX2 (AT2G36890), Duplicated homeodomain-like superfamily protein: ChIP-seq (seedling)
- AT2G37000, TCP family transcription factor: ChIP-seq (seedling)
- AT2G37070, TRIO/F-actin-binding protein: ChIP-seq (seedling)
- AT2G37100, protamine P1 family protein: ChIP-seq (seedling)
- AT2G37190, Ribosomal protein L11 family protein: ChIP-seq (seedling)
- AT2G37230, Tetratricopeptide repeat (TPR)-like superfamily protein: ChIP-seq (seedling)
- AT2G37310, Pentatricopeptide repeat (PPR) superfamily protein: ChIP-seq (seedling)
- AT2G37670, Transducin/WD40 repeat-like superfamily protein: ChIP-seq (seedling)
- AT2G37700, Fatty acid hydroxylase superfamily: ChIP-seq (seedling)
- AT2G37880, MIZU-KUSSEI-like protein (Protein of unknown function, DUF617): ChIP-seq (seedling)
- AT2G37950, RING/FYVE/PHD zinc finger superfamily protein: ChIP-seq (seedling)
- LP1 (AT2G38540), lipid transfer protein 1: ChIP-seq (seedling)
- AT2G38640, LURP-one-like protein (DUF567): ChIP-seq (seedling)
- AT2G38920, SPX (SYG1/Pho81/XPR1) domain-containing protein / zinc finger (C3HC4-type RING finger) protein-like protein: ChIP-seq (seedling)
- ERO2 (AT2G38960), endoplasmic reticulum oxidoreductins 2: ChIP-seq (seedling)
- AT2G39000, Acyl-CoA N-acyltransferases (NAT) superfamily protein: ChIP-seq (seedling)
- AT2G39260, regulator of nonsense transcripts UPF2: ChIP-seq (seedling)
- AT2G39280, Ypt/Rab-GAP domain of gyp1p superfamily protein: ChIP-seq (seedling)
- PGP1 (AT2G39290), phosphatidylglycerolphosphate synthase 1: ChIP-seq (seedling)
- AT2G39420, alpha/beta-Hydrolases superfamily protein: ChIP-seq (seedling)
- MYB25 (AT2G39880), myb domain protein 25: ChIP-seq (seedling)
- CLC2 (AT2G40060), Clathrin light chain protein: ChIP-seq (seedling)
- ATH9 (AT2G40090), ABC2 homolog 9: ChIP-seq (seedling)
- AT2G40240, Tetratricopeptide repeat (TPR)-like superfamily protein: ChIP-seq (seedling)
- DREB2C (AT2G40340), Integrase-type DNA-binding superfamily protein: ChIP-seq (seedling)
- AT2G40360, Transducin/WD40 repeat-like superfamily protein: ChIP-seq (seedling)
- ETG1 (AT2G40550), E2F target protein 1 (ETG1): ChIP-seq (seedling)
- AT2G40700, P-loop containing nucleoside triphosphate hydrolases superfamily protein: ChIP-seq (seedling)
- WRKY54 (AT2G40750), WRKY DNA-binding protein 54: ChIP-seq (seedling)
- ATG18C (AT2G40810), autophagy-like protein: ChIP-seq (seedling)
- BZIP17 (AT2G40950), Basic-leucine zipper (bZIP) transcription factor family protein: ChIP-seq (seedling)
- AT2G41380, S-adenosyl-L-methionine-dependent methyltransferases superfamily protein: ChIP-seq (seedling)
- AT2G41470, agamous-like MADS-box protein: ChIP-seq (seedling)
- AT2G41760, amino-terminal glutamine amidohydrolase: ChIP-seq (seedling)
- AT2G41945, uncharacterized protein: ChIP-seq (seedling)
- AT2G41950, DNA-directed RNA polymerase subunit beta: ChIP-seq (seedling)
- AT2G42110, uncharacterized protein: ChIP-seq (seedling)
- BRIZ1 (AT2G42160), zinc finger (ubiquitin-hydrolase) domain-containing protein: ChIP-seq (seedling)
- AT2G42230, C-CAP/cofactor C-like domain-containing protein: ChIP-seq (seedling)
- AT2G42310, ESSS subunit of NADH:ubiquinone oxidoreductase (complex I) protein: ChIP-seq (seedling)
- AT2G42330, GC-rich sequence DNA-binding factor-like protein with Tuftelin interacting domain-containing protein: ChIP-seq (seedling)
- AT2G42370, uncharacterized protein: ChIP-seq (seedling)
- AT2G42450, alpha/beta-Hydrolases superfamily protein: ChIP-seq (seedling)
- AT2G42510, survival motor neuron interacting protein: ChIP-seq (seedling)
- AT2G42520, P-loop containing nucleoside triphosphate hydrolases superfamily protein: ChIP-seq (seedling)
- AT2G42560, late embryogenesis abundant domain-containing protein / LEA domain-containing protein: ChIP-seq (seedling)
- AT2G42650, Ribosomal protein L1p/L10e family: ChIP-seq (seedling)
- AT2G43140, basic helix-loop-helix (bHLH) DNA-binding superfamily protein: ChIP-seq (seedling)
- AT2G43375, ncRNA: ChIP-seq (seedling)
- AT2G43500, Plant regulator RWP-RK family protein: ChIP-seq (seedling)
- AT2G43630, nucleusenvelope protein: ChIP-seq (seedling)
- HOL2 (AT2G43920), S-adenosyl-L-methionine-dependent methyltransferases superfamily protein: ChIP-seq (seedling)
- AT2G43990, GPI-anchored adhesin-like protein: ChIP-seq (seedling)
- EDE1 (AT2G44190), ENDOSPERM DEFECTIVE protein (DUF566): ChIP-seq (seedling)
- AT2G44630, Galactose oxidase/kelch repeat superfamily protein: ChIP-seq (seedling)
- WRKY12 (AT2G44745), WRKY family transcription factor: ChIP-seq (seedling)
- EMB2766 (AT2G45000), structural constituent of nuclear pore: ChIP-seq (seedling)
- AT2G45320, polyphosphatidylinositol phosphatase: ChIP-seq (seedling)
- FLA8 (AT2G45470), FASCICLIN-like arabinogalactan protein 8: ChIP-seq (seedling)
- AT2G45500, AAA-type ATPase family protein: ChIP-seq (seedling)
- CYP76C2 (AT2G45570), cytochrome P450, family 76, subfamily C, polypeptide 2: ChIP-seq (seedling)
- AT2G45860, uncharacterized protein: ChIP-seq (seedling)
- AT2G45870, Bestrophin-like protein: ChIP-seq (seedling)
- GC4 (AT2G46180), golgin Putative 4: ChIP-seq (seedling)
- AT2G46190, Mitochondrial glycoprotein family protein: ChIP-seq (seedling)
- CNGC12 (AT2G46450), cyclic nucleotide-gated channel 12: ChIP-seq (seedling)
- AT2G46455, OxaA/YidC-like membrane insertion protein: ChIP-seq (seedling)
- AT2G46690, SAUR-like auxin-responsive protein family: ChIP-seq (seedling)
- AT2G46915, DUF3754 family protein, putative (DUF3754): ChIP-seq (seedling)
- IAA20 (AT2G46990), indole-3-acetic acid inducible 20: ChIP-seq (seedling)
- AT2G47090, zinc ion binding/nucleic acid binding protein: ChIP-seq (seedling)
- DUF6 (AT2G47230), agenet domain protein (DOMAIN OF UNKNOWN FUNCTION 724 6): ChIP-seq (seedling)
- MIR403 (AT2G47275), ncRNA: ChIP-seq (seedling)
- POP1 (AT2G47300), ribonuclease Ps: ChIP-seq (seedling)
- MYB12 (AT2G47460), myb domain protein 12: ChIP-seq (seedling)
- AT2G47500, P-loop nucleoside triphosphate hydrolases superfamily protein with CH (Calponin Homology) domain-containing protein: ChIP-seq (seedling)
- AT2G47530, Pollen Ole e 1 allergen and extensin family protein: ChIP-seq (seedling)
- UXS4 (AT2G47650), UDP-xylose synthase 4: ChIP-seq (seedling)
- AT2G47830, Cation efflux family protein: ChIP-seq (seedling)
- AGP26 (AT2G47930), arabinogalactan protein 26: ChIP-seq (seedling)
- AT2G48160, Tudor/PWWP/MBT domain-containing protein: ChIP-seq (seedling)
- AT3G01160, pre-rRNA-processing ESF1-like protein: ChIP-seq (seedling)
- SS2 (AT3G01180), strictosidine synthase 2: ChIP-seq (seedling)
- RP2 (AT3G01200), PPDK regulatory protein 2: ChIP-seq (seedling)
- AT3G01210, RNA-binding (RRM/RBD/RNP motifs) family protein: ChIP-seq (seedling)
- HIR2 (AT3G01290), SPFH/Band 7/PHB domain-containing membrane-associated protein family: ChIP-seq (seedling)
- AT3G01345, uncharacterized protein: ChIP-seq (seedling)
- AT3G01380, sulfatase and phosphatidylinositolglycan class N domain-containing protein: ChIP-seq (seedling)
- AT3G01430, NHL domain protein: ChIP-seq (seedling)
- PnsL3 (AT3G01440), PsbQ-like 1: ChIP-seq (seedling)
- AT3G01620, beta-1,4-N-acetylglucosaminyltransferase family protein: ChIP-seq (seedling)
- AT3G01930, Major facilitator superfamily protein: ChIP-seq (seedling)
- AT3G02160, Bromodomain transcription factor: ChIP-seq (seedling)
- AT3G02370, tRNA-splicing endonuclease subunit: ChIP-seq (seedling)
- AT3G02420, dihydroflavonol 4-reductase/flavanone protein: ChIP-seq (seedling)
- AT3G02640, uncharacterized protein: ChIP-seq (seedling)
- NBS1 (AT3G02680), nijmegen breakage syndrome 1: ChIP-seq (seedling)
- AT3G02760, Class II aaRS and biotin synthetases superfamily protein: ChIP-seq (seedling)
- AT3G03060, P-loop containing nucleoside triphosphate hydrolases superfamily protein: ChIP-seq (seedling)
- AT3G03130, lisH domain-like protein: ChIP-seq (seedling)
- AT3G03240, alpha/beta-Hydrolases superfamily protein: ChIP-seq (seedling)
- AT3G03341, cold-regulated protein: ChIP-seq (seedling)
- DEG7 (AT3G03380), DegP protease 7: ChIP-seq (seedling)
- AT3G03405, F-box associated ubiquitination effector family protein: ChIP-seq (seedling)
- AT3G03560, uncharacterized protein: ChIP-seq (seedling)
- AT3G03570, signal transducer, putative (DUF3550/UPF0682): ChIP-seq (seedling)
- RPS2 (AT3G03600), NB-ARC domain-containing disease resistance protein: ChIP-seq (seedling)
- EDA30 (AT3G03810), O-fucosyltransferase family protein: ChIP-seq (seedling)
- AT3G03920, H/ACA ribonucleoprotein complex, subunit Gar1/Naf1 protein: ChIP-seq (seedling)
- AT3G04130, Tetratricopeptide repeat (TPR)-like superfamily protein: ChIP-seq (seedling)
- PTAC3 (AT3G04260), plastid transcriptionally active 3: ChIP-seq (seedling)
- AT3G04310, uncharacterized protein: ChIP-seq (seedling)
- AT3G04490, exportin-4 protein: ChIP-seq (seedling)
- AT3G04820, Pseudouridine synthase family protein: ChIP-seq (seedling)
- AT3G05130, paramyosin-like protein: ChIP-seq (seedling)
- MEF19 (AT3G05240), mitochondrial editing factor 19: ChIP-seq (seedling)
- AT3G05260, NAD(P)-binding Rossmann-fold superfamily protein: ChIP-seq (seedling)
- AT3G05350, Metallopeptidase M24 family protein: ChIP-seq (seedling)
- RPL18 (AT3G05590), ribosomal protein L18: ChIP-seq (seedling)
- APC11 (AT3G05870), anaphase-promoting complex/cyclosome 11: ChIP-seq (seedling)
- SAC3B (AT3G06290), SAC3/GANP/Nin1/mts3/eIF-3 p25 family: ChIP-seq (seedling)
- AT3G06320, Ribosomal protein L33 family protein: ChIP-seq (seedling)
- AT3G06435, uncharacterized protein: ChIP-seq (seedling)
- AT3G06480, DEAD box RNA helicase family protein: ChIP-seq (seedling)
- AT3G06600, uncharacterized protein: ChIP-seq (seedling)
- AT3G06610, DNA-binding enhancer protein-like protein: ChIP-seq (seedling)
- AT3G06660, PAPA-1-like family protein / zinc finger (HIT type) family protein: ChIP-seq (seedling)
- ULP1A (AT3G06910), UB-like protease 1A: ChIP-seq (seedling)
- AT3G06970, RNA-binding (RRM/RBD/RNP motifs) family protein: ChIP-seq (seedling)
- AT3G07000, Cysteine/Histidine-rich C1 domain family protein: ChIP-seq (seedling)
- AT3G07030, Alba DNA/RNA-binding protein: ChIP-seq (seedling)
- AT3G07140, GPI transamidase component Gpi16 subunit family protein: ChIP-seq (seedling)
- AT3G07150, amino acid-ligase: ChIP-seq (seedling)
- AT3G07200, RING/U-box superfamily protein: ChIP-seq (seedling)
- AT3G07300, NagB/RpiA/CoA transferase-like superfamily protein: ChIP-seq (seedling)
- AT3G07400, lipase class 3 family protein: ChIP-seq (seedling)
- NS2 (AT3G07420), asparaginyl-tRNA synthetase 2: ChIP-seq (seedling)
- ADA2A (AT3G07740), ADA2 2A: ChIP-seq (seedling)
- AT3G07830, Pectin lyase-like superfamily protein: ChIP-seq (seedling)
- AT3G07850, Pectin lyase-like superfamily protein: ChIP-seq (seedling)
- AT3G07950, rhomboid protein-like protein: ChIP-seq (seedling)
- PIP5K6 (AT3G07960), Phosphatidylinositol-4-phosphate 5-kinase family protein: ChIP-seq (seedling)
- SCPL27 (AT3G07990), serine carboxypeptidase-like 27: ChIP-seq (seedling)
- AT3G08520, Ribosomal protein L41 family: ChIP-seq (seedling)
- AT3G08610, NADH dehydrogenase ubiquinone 1 alpha subcomplex subunit: ChIP-seq (seedling)
- AT3G08630, alphavirus core family protein (DUF3411): ChIP-seq (seedling)
- AT3G08640, alphavirus core family protein (DUF3411): ChIP-seq (seedling)
- HCC1 (AT3G08950), electron transport SCO1/SenC family protein: ChIP-seq (seedling)
- AT3G09060, Pentatricopeptide repeat (PPR) superfamily protein: ChIP-seq (seedling)
- AT3G09080, Transducin/WD40 repeat-like superfamily protein: ChIP-seq (seedling)
- HY2 (AT3G09150), phytochromobilin:ferredoxin oxidoreductase, chloroplast / phytochromobilin synthase (HY2): ChIP-seq (seedling)
- MYB1 (AT3G09230), myb domain protein 1: ChIP-seq (seedling)
- AT3G09430, peptide transporter family protein: ChIP-seq (seedling)
- EXO70H4 (AT3G09520), exocyst subunit exo70 family protein H4: ChIP-seq (seedling)
- APX2 (AT3G09640), ascorbate peroxidase 2: ChIP-seq (seedling)
- MCM8 (AT3G09660), minichromosome maintenance 8: ChIP-seq (seedling)
- AT3G09800, SNARE-like superfamily protein: ChIP-seq (seedling)
- MDHAR (AT3G09940), monodehydroascorbate reductase: ChIP-seq (seedling)
- TAF12 (AT3G10070), TBP-associated factor 12: ChIP-seq (seedling)
- MEE67 (AT3G10110), Mitochondrial import inner membrane translocase subunit Tim17/Tim22/Tim23 family protein: ChIP-seq (seedling)
- AT3G10200, S-adenosyl-L-methionine-dependent methyltransferases superfamily protein: ChIP-seq (seedling)
- KCS14 (AT3G10280), 3-ketoacyl-CoA synthase 14: ChIP-seq (seedling)
- PAL4 (AT3G10340), phenylalanine ammonia-lyase 4: ChIP-seq (seedling)
- CAT7 (AT3G10600), cationic amino acid transporter 7: ChIP-seq (seedling)
- GLY2 (AT3G10850), Metallo-hydrolase/oxidoreductase superfamily protein: ChIP-seq (seedling)
- AT3G10880, tropomyosin: ChIP-seq (seedling)
- AT3G11000, DCD (Development and Cell Death) domain protein: ChIP-seq (seedling)
- FER2 (AT3G11050), ferritin 2: ChIP-seq (seedling)
- AT3G11120, Ribosomal protein L41 family: ChIP-seq (seedling)
- ATE2 (AT3G11240), arginine-tRNA protein transferase 2: ChIP-seq (seedling)
- AT3G11460, Pentatricopeptide repeat (PPR) superfamily protein: ChIP-seq (seedling)
- AT3G11591, bric-a-brac protein: ChIP-seq (seedling)
- AT3G11740, LURP-one-like protein (DUF567): ChIP-seq (seedling)
- RPS5A (AT3G11940), ribosomal protein 5A: ChIP-seq (seedling)
- TBL1 (AT3G12060), trichome birefringence-like protein (DUF828): ChIP-seq (seedling)
- emb2738 (AT3G12080), GTP-binding family protein: ChIP-seq (seedling)
- AT3G12170, Chaperone DnaJ-domain superfamily protein: ChIP-seq (seedling)
- PRMT3 (AT3G12270), protein arginine methyltransferase 3: ChIP-seq (seedling)
- AT3G12410, Polynucleotidyl transferase, ribonuclease H-like superfamily protein: ChIP-seq (seedling)
- AT3G12420, Polynucleotidyl transferase, ribonuclease H-like superfamily protein: ChIP-seq (seedling)
- AT3G12460, Polynucleotidyl transferase, ribonuclease H-like superfamily protein: ChIP-seq (seedling)
- MEF22 (AT3G12770), mitochondrial editing factor 22: ChIP-seq (seedling)
- AT3G12830, SAUR-like auxin-responsive protein family: ChIP-seq (seedling)
- AT3G12860, NOP56-like pre RNA processing ribonucleoprotein: ChIP-seq (seedling)
- AT3G12870, uncharacterized protein: ChIP-seq (seedling)
- AT3G12910, NAC (No Apical Meristem) domain transcriptional regulator superfamily protein: ChIP-seq (seedling)
- AT3G13000, ubiquinone biosynthesis protein (Protein of unknown function, DUF547): ChIP-seq (seedling)
- AT3G13280, Putative endonuclease or glycosyl hydrolase: ChIP-seq (seedling)
- VCR (AT3G13290), varicose-like protein: ChIP-seq (seedling)
- AT3G13420, uncharacterized protein: ChIP-seq (seedling)
- AT3G13672, TRAF-like superfamily protein: ChIP-seq (seedling)
- AT3G13760, Cysteine/Histidine-rich C1 domain family protein: ChIP-seq (seedling)
- NAP1;4 (AT3G13782), nucleosome assembly protein1;4: ChIP-seq (seedling)
- AT3G13940, DNA binding / DNA-directed RNA polymerase: ChIP-seq (seedling)
- AT3G13980, SKI/DACH domain protein: ChIP-seq (seedling)
- AT3G14120, nuclear pore complex protein: ChIP-seq (seedling)
- AT3G14140, 2-oxoglutarate-dependent dioxygenase family protein: ChIP-seq (seedling)
- PME3 (AT3G14310), pectin methylesterase 3: ChIP-seq (seedling)
- AT3G14330, Tetratricopeptide repeat (TPR)-like superfamily protein: ChIP-seq (seedling)
- AT3G14340, uncharacterized protein: ChIP-seq (seedling)
- AT3G14390, Pyridoxal-dependent decarboxylase family protein: ChIP-seq (seedling)
- CYP72A14 (AT3G14680), cytochrome P450, family 72, subfamily A, polypeptide 14: ChIP-seq (seedling)
- AT3G14730, Pentatricopeptide repeat (PPR) superfamily protein: ChIP-seq (seedling)
- AT3G14740, RING/FYVE/PHD zinc finger superfamily protein: ChIP-seq (seedling)
- AT3G14750, structural maintenance of chromosomes domain protein: ChIP-seq (seedling)
- AT3G14910, Rab3 GTPase-activating protein non-catalytic subunit: ChIP-seq (seedling)
- AT3G14920, Peptide-N4-(N-acetyl-beta-glucosaminyl)asparagine amidase A protein: ChIP-seq (seedling)
- ROS4 (AT3G14980), Acyl-CoA N-acyltransferase with RING/FYVE/PHD-type zinc finger protein: ChIP-seq (seedling)
- AT3G15130, Tetratricopeptide repeat (TPR)-like superfamily protein: ChIP-seq (seedling)
- SDE5 (AT3G15390), silencing defective 5: ChIP-seq (seedling)
- AT3G15460, Ribosomal RNA processing Brix domain protein: ChIP-seq (seedling)
- AT3G15530, S-adenosyl-L-methionine-dependent methyltransferases superfamily protein: ChIP-seq (seedling)
- AT3G15610, Transducin/WD40 repeat-like superfamily protein: ChIP-seq (seedling)
- AT3G15780, uncharacterized protein: ChIP-seq (seedling)
- EMB2083 (AT3G16290), AAA-type ATPase family protein: ChIP-seq (seedling)
- AT3G16650, Transducin/WD40 repeat-like superfamily protein: ChIP-seq (seedling)
- AT3G16780, Ribosomal protein L19e family protein: ChIP-seq (seedling)
- AT3G17030, Nucleic acid-binding proteins superfamily: ChIP-seq (seedling)
- POK1 (AT3G17360), phragmoplast orienting kinesin 1: ChIP-seq (seedling)
- AT3G17520, Late embryogenesis abundant protein (LEA) family protein: ChIP-seq (seedling)
- AT3G17530, F-box and associated interaction domains-containing protein: ChIP-seq (seedling)
- BSH (AT3G17590), transcription regulatory protein SNF5, putative (BSH): ChIP-seq (seedling)
- AT3G17620, F-box and associated interaction domains-containing protein: ChIP-seq (seedling)
- RLK902 (AT3G17840), receptor-like kinase 902: ChIP-seq (seedling)
- AT3G17920, Outer arm dynein light chain 1 protein: ChIP-seq (seedling)
- AT3G18360, VQ motif-containing protein: ChIP-seq (seedling)
- AT3G18362, ncRNA: ChIP-seq (seedling)
- SHH2 (AT3G18380), DNA-BINDING TRANSCRIPTION FACTOR 2: ChIP-seq (seedling)
- AT3G18620, DHHC-type zinc finger family protein: ChIP-seq (seedling)
- TSK (AT3G18730), tetratricopeptide repeat (TPR)-containing protein: ChIP-seq (seedling)
- WNK6 (AT3G18750), with no lysine (K) kinase 6: ChIP-seq (seedling)
- AT3G18770, Autophagy-related protein 13: ChIP-seq (seedling)
- AT3G18880, Nucleic acid-binding, OB-fold-like protein: ChIP-seq (seedling)
- Tic62 (AT3G18890), NAD(P)-binding Rossmann-fold superfamily protein: ChIP-seq (seedling)
- AT3G19508, complex 1 protein, LYR family protein: ChIP-seq (seedling)
- AT3G19595, Haloacid dehalogenase-like hydrolase (HAD) superfamily protein: ChIP-seq (seedling)
- ATHXK4 (AT3G20040), Hexokinase: ChIP-seq (seedling)
- TCP-1 (AT3G20050), T-complex protein 1 alpha subunit: ChIP-seq (seedling)
- CYP705A19 (AT3G20100), cytochrome P450, family 705, subfamily A, polypeptide 19: ChIP-seq (seedling)
- CYP705A22 (AT3G20130), cytochrome P450, family 705, subfamily A, polypeptide 22: ChIP-seq (seedling)
- AT3G20170, ARM repeat superfamily protein: ChIP-seq (seedling)
- RTL2 (AT3G20420), RNAse THREE-like protein 2: ChIP-seq (seedling)
- MSH5 (AT3G20475), MUTS-homologue 5: ChIP-seq (seedling)
- AT3G20690, F-box and associated interaction domains-containing protein: ChIP-seq (seedling)
- AT3G20930, RNA-binding (RRM/RBD/RNP motifs) family protein: ChIP-seq (seedling)
- AT3G21100, RNA-binding (RRM/RBD/RNP motifs) family protein: ChIP-seq (seedling)
- MNS2 (AT3G21160), alpha-mannosidase 2: ChIP-seq (seedling)
- AT3G21300, RNA methyltransferase family protein: ChIP-seq (seedling)
- AT3G21320, EARLY FLOWERING protein: ChIP-seq (seedling)
- ALY3 (AT3G21430), DNA binding protein: ChIP-seq (seedling)
- AT3G21600, Senescence/dehydration-associated protein-like protein: ChIP-seq (seedling)
- AT3G21670, Major facilitator superfamily protein: ChIP-seq (seedling)
- HYR1 (AT3G21760), UDP-Glycosyltransferase superfamily protein: ChIP-seq (seedling)
- AT3G21781, ncRNA: ChIP-seq (seedling)
- AT3G21790, UDP-Glycosyltransferase superfamily protein: ChIP-seq (seedling)
- AT3G22150, Tetratricopeptide repeat (TPR)-like superfamily protein: ChIP-seq (seedling)
- AT3G22570, Bifunctional inhibitor/lipid-transfer protein/seed storage 2S albumin superfamily protein: ChIP-seq (seedling)
- AT3G22670, Pentatricopeptide repeat (PPR) superfamily protein: ChIP-seq (seedling)
- AT3G22770, F-box associated ubiquitination effector family protein: ChIP-seq (seedling)
- DMC1 (AT3G22880), DNA repair (Rad51) family protein: ChIP-seq (seedling)
- MIR167a (AT3G22886), ncRNA: ChIP-seq (seedling)
- CFM3A (AT3G23070), CRM family member 3A: ChIP-seq (seedling)
- bHLH34 (AT3G23210), basic helix-loop-helix (bHLH) DNA-binding superfamily protein: ChIP-seq (seedling)
